Lipid composition of B. subtilis (cpd15800) in ModelSEED biochemistry

Formed in:
- 0.01816 phosphatidylethanolamine ditetradecanoyl + 0.07327 phosphatidylethanolamine dihexadecanoyl + 0.02483 phosphatidylethanolamine dioctadecanoyl + 0.005699 Phosphatidylglycerol ditetradecanoyl + 0.02308 Phosphatidylglycerol dihexadecanoyl + 0.007846 Phosphatidylglycerol dioctadecanoyl + 0.05369 Diisoheptadecanoylphosphatidylethanolamine + 0.1262 Dianteisoheptadecanoylphosphatidylethanolamine + 0.008684 Diisotetradecanoylphosphatidylethanolamine + 0.1459 Diisopentadecanoylphosphatidylethanolamine + 0.2473 Dianteisopentadecanoylphosphatidylethanolamine + 0.0341 Diisohexadecanoylphosphatidylethanolamine + 0.008709 Triglucosyl-1,2 dipalmitoylglycerol + 0.002095 Triglucosyl-1,2 dimyristoylglycerol + 0.003029 Triglucosyl-1,2 distearoylglycerol + 0.006468 Triglucosyl-1,2 diisoheptadecanoylglycerol + 0.0152 Triglucosyl-1,2 dianteisoheptadecanoylglycerol + 0.001002 Triglucosyl-1,2 diisotetradecanoylglycerol + 0.0171 Triglucosyl-1,2 diisopentadecanoylglycerol + 0.02897 Triglucosyl-1,2 dianteisopentadecanoylglycerol + 0.004053 Triglucosyl-1,2 diisohexadecanoylglycerol + 0.01694 Diisoheptadecanoylphosphatidylglycerol + 0.03982 Dianteisoheptadecanoylphosphatidylglycerol + 0.002726 Diisotetradecanoylphosphatidylglycerol + 0.04589 Diisopentadecanoylphosphatidylglycerol + 0.07776 Dianteisopentadecanoylphosphatidylglycerol + 0.01074 Diisohexadecanoylphosphatidylglycerol + 0.01447 Diglucosyl-1,2 dipalmitoylglycerol + 0.003517 Diglucosyl-1,2 dimyristoylglycerol + 0.004989 Diglucosyl-1,2 distearoylglycerol + 0.0107 Diglucosyl-1,2 diisoheptadecanoylglycerol + 0.02515 Diglucosyl-1,2 dianteisoheptadecanoylglycerol + 0.001682 Diglucosyl-1,2 diisotetradecanoylglycerol + 0.02855 Diglucosyl-1,2 diisopentadecanoylglycerol + 0.04838 Diglucosyl-1,2 dianteisopentadecanoylglycerol + 0.006735 Diglucosyl-1,2 diisohexadecanoylglycerol + 0.01119 Monoglucosyl-1,2 dipalmitoylglycerol + 0.00276 Monoglucosyl-1,2 dimyristoylglycerol + 0.003807 Monoglucosyl-1,2 distearoylglycerol + 0.008216 Monoglucosyl-1,2 diisoheptadecanoylglycerol + 0.01931 Monoglucosyl-1,2 dianteisoheptadecanoylglycerol + 0.00132 Monoglucosyl-1,2 diisotetradecanoylglycerol + 0.02224 Monoglucosyl-1,2 diisopentadecanoylglycerol + 0.03768 Monoglucosyl-1,2 dianteisopentadecanoylglycerol + 0.005208 Monoglucosyl-1,2 diisohexadecanoylglycerol + 0.002845 Palmitoyllysylphophatidylglycerol + 0.0006934 Myristoyllysylphophatidylglycerol + 0.0009777 Stearoyllysylphophatidylglycerol + 0.0021 Isoheptadecanoyllysylphophatidylglycerol + 0.004935 Anteisoheptadecanoyllysylphophatidylglycerol + 0.0003316 Isotetradecanoyllysylphophatidylglycerol + 0.005621 Isopentadecanoyllysylphophatidylglycerol + 0.009523 Anteisopentadecanoyllysylphophatidylglycerol + 0.001324 Isohexadecanoyllysylphophatidylglycerol + 0.0005977 Palmitoylcardiolipin (B. subtilis) + 0.0001484 Myristoylcardiolipin (B. subtilis) + 0.0002022 Stearoylcardiolipin (B. subtilis) + 0.0004375 Isoheptadecanoylcardiolipin (B. subtilis) + 0.001028 Anteisoheptadecanoylcardiolipin (B. subtilis) + 0.001192 Isopentadecanoylcardiolipin (B. subtilis) + 0.002019 Anteisopentadecanoylcardiolipin (B. subtilis) + 0.0002781 Isohexadecanoylcardiolipin (B. subtilis) <=> Lipid composition of B. subtilis (rxn10201)
- 0.0115188 Phosphatidylglycerol ditetradecanoyl + 0.0466491 Phosphatidylglycerol dihexadecanoyl + 0.0158583 Phosphatidylglycerol dioctadecanoyl + 0.0176025 Triglucosyl-1,2 dipalmitoylglycerol + 0.00423439 Triglucosyl-1,2 dimyristoylglycerol + 0.00612218 Triglucosyl-1,2 distearoylglycerol + 0.0130731 Triglucosyl-1,2 diisoheptadecanoylglycerol + 0.0307221 Triglucosyl-1,2 dianteisoheptadecanoylglycerol + 0.00202523 Triglucosyl-1,2 diisotetradecanoylglycerol + 0.0345623 Triglucosyl-1,2 diisopentadecanoylglycerol + 0.0585539 Triglucosyl-1,2 dianteisopentadecanoylglycerol + 0.00819188 Triglucosyl-1,2 diisohexadecanoylglycerol + 0.0342389 Diisoheptadecanoylphosphatidylglycerol + 0.0804838 Dianteisoheptadecanoylphosphatidylglycerol + 0.00550976 Diisotetradecanoylphosphatidylglycerol + 0.0927524 Diisopentadecanoylphosphatidylglycerol + 0.157168 Dianteisopentadecanoylphosphatidylglycerol + 0.0217076 Diisohexadecanoylphosphatidylglycerol + 0.0292466 Diglucosyl-1,2 dipalmitoylglycerol + 0.00710852 Diglucosyl-1,2 dimyristoylglycerol + 0.0100837 Diglucosyl-1,2 distearoylglycerol + 0.0216267 Diglucosyl-1,2 diisoheptadecanoylglycerol + 0.0508329 Diglucosyl-1,2 dianteisoheptadecanoylglycerol + 0.00339964 Diglucosyl-1,2 diisotetradecanoylglycerol + 0.057705 Diglucosyl-1,2 diisopentadecanoylglycerol + 0.0977851 Diglucosyl-1,2 dianteisopentadecanoylglycerol + 0.0136127 Diglucosyl-1,2 diisohexadecanoylglycerol + 0.0226171 Monoglucosyl-1,2 dipalmitoylglycerol + 0.00557848 Monoglucosyl-1,2 dimyristoylglycerol + 0.00769467 Monoglucosyl-1,2 distearoylglycerol + 0.0166061 Monoglucosyl-1,2 diisoheptadecanoylglycerol + 0.0390292 Monoglucosyl-1,2 dianteisoheptadecanoylglycerol + 0.00266797 Monoglucosyl-1,2 diisotetradecanoylglycerol + 0.0449513 Monoglucosyl-1,2 diisopentadecanoylglycerol + 0.0761584 Monoglucosyl-1,2 dianteisopentadecanoylglycerol + 0.0105264 Monoglucosyl-1,2 diisohexadecanoylglycerol + 0.00575028 Palmitoyllysylphophatidylglycerol + 0.00140149 Myristoyllysylphophatidylglycerol + 0.00197612 Stearoyllysylphophatidylglycerol + 0.0042445 Isoheptadecanoyllysylphophatidylglycerol + 0.00997457 Anteisoheptadecanoyllysylphophatidylglycerol + 0.000670226 Isotetradecanoyllysylphophatidylglycerol + 0.0113611 Isopentadecanoyllysylphophatidylglycerol + 0.0192478 Anteisopentadecanoyllysylphophatidylglycerol + 0.00267606 Isohexadecanoyllysylphophatidylglycerol + 0.00120806 Palmitoylcardiolipin (B. subtilis) + 0.000299945 Myristoylcardiolipin (B. subtilis) + 0.000408685 Stearoylcardiolipin (B. subtilis) + 0.00088427 Isoheptadecanoylcardiolipin (B. subtilis) + 0.00207778 Anteisoheptadecanoylcardiolipin (B. subtilis) + 0.00240926 Isopentadecanoylcardiolipin (B. subtilis) + 0.00408078 Anteisopentadecanoylcardiolipin (B. subtilis) + 0.000562093 Isohexadecanoylcardiolipin (B. subtilis) <=> Lipid composition of B. subtilis (rxn13568)